Glutaryl-CoA dehydrogenase, mitochondrial (GCDH, UniProt Q92947)

Organism: Homo sapiens
EC: 1.3.8.6
Copies in the complex: 4

Function:
Catalyzes the oxidative decarboxylation of glutaryl-CoA to crotonyl-CoA and CO(2) in the degradative pathway of L-lysine, L-hydroxylysine, and L-tryptophan metabolism. It uses electron transfer flavoprotein as its electron acceptor. Isoform Short is inactive.

Reactions catalysed:
Glutaryl-CoA => Crotonoyl-CoA + Carbon dioxide